V-SRC
Rous sarcoma virus subgroup A, iPTMnet

Note: the organism is that of the substrates

Substrates (phosphorylation sites) (1):
- V-SRC: Y416 (UniProt); PMID 6264320
